Organism: Microcystis aeruginosa (strain NIES-843 / IAM M-2473)

Sub-pathway: 5-amino-1-(5-phospho-D-ribosyl)imidazole from N(2)-formyl-N(1)-(5-phospho-D-ribosyl)glycinamide
Step 2 of 2: Phosphoribosylformylglycinamidine cyclo-ligase, gene purM (MAE_44360), UniProt B0JTF5, EC 6.3.3.1
  2-formamido-N(1)-(5-O-phospho-beta-D-ribosyl)acetamidine + ATP = 5-amino-1-(5-phospho-beta-D-ribosyl)imidazole + ADP + phosphate + H(+) [RHEA:23032]
  Location: Cytoplasm
  Evidence for the pathway: by sequence model

Sub-pathway: 5-formamido-1-(5-phospho-D-ribosyl)imidazole-4-carboxamide from 5-amino-1-(5-phospho-D-ribosyl)imidazole-4-carboxamide (10-formyl THF route)
Step 1 of 1: Bifunctional purine biosynthesis protein PurH, gene purH (MAE_62320), UniProt B0JL55, EC 2.1.2.3, 3.5.4.10
  (6R)-10-formyltetrahydrofolate + 5-amino-1-(5-phospho-beta-D-ribosyl)imidazole-4-carboxamide = 5-formamido-1-(5-phospho-D-ribosyl)imidazole-4-carboxamide + (6S)-5,6,7,8-tetrahydrofolate [RHEA:22192]
  IMP + H2O = 5-formamido-1-(5-phospho-D-ribosyl)imidazole-4-carboxamide [RHEA:18445]
  Evidence for the pathway: by sequence model

Sub-pathway: IMP from 5-formamido-1-(5-phospho-D-ribosyl)imidazole-4-carboxamide
Step 1 of 1: Bifunctional purine biosynthesis protein PurH, gene purH (MAE_62320), UniProt B0JL55, EC 2.1.2.3, 3.5.4.10
  (6R)-10-formyltetrahydrofolate + 5-amino-1-(5-phospho-beta-D-ribosyl)imidazole-4-carboxamide = 5-formamido-1-(5-phospho-D-ribosyl)imidazole-4-carboxamide + (6S)-5,6,7,8-tetrahydrofolate [RHEA:22192]
  IMP + H2O = 5-formamido-1-(5-phospho-D-ribosyl)imidazole-4-carboxamide [RHEA:18445]
  Evidence for the pathway: by sequence model

Pathway: IMP biosynthesis via de novo pathway (purine metabolism) in Microcystis aeruginosa (strain NIES-843 / IAM M-2473).
